One subsystem of Ankrah2021 - Genome scale metabolic model of Drosophila gut microbe Acetobacter tropicalis (BioModels MODEL2002040004), a genome-scale metabolic model of Acetobacter tropicalis: 12 reactions and 15 genes.

1. Fumarase, EC 4.2.1.2
   L-Malate <=> Fumarate + H2O  (cytoplasm)
   Genes: AtDm6_1848 or AtDm6_3433

2. Fumarate reductase, EC 1.3.5.4
   Fumarate + Ubiquinol-8 => Ubiquinone-8 + Succinate  (cytoplasm)
   Genes: (AtDm6_1146 and AtDm6_1147) or (AtDm6_1145 and AtDm6_1144)

3. Fumarate reductase, EC 1.3.99.1
   2-Demethylmenaquinol 8 + Fumarate => 2-Demethylmenaquinone 8 + Succinate  (cytoplasm)
   Genes: (AtDm6_1146 and AtDm6_1147) or (AtDm6_1145 and AtDm6_1144)

4. Fumarate reductase, EC 1.3.99.1
   Fumarate + Menaquinol 8 => Menaquinone 8 + Succinate  (cytoplasm)
   Genes: (AtDm6_1146 and AtDm6_1147) or (AtDm6_1144 and AtDm6_1145)

5. Malate dehydrogenase (menaquinone 8 as acceptor), EC 1.1.5.4
   L-Malate + Menaquinone 8 => Menaquinol 8 + Oxaloacetate  (cytoplasm)
   Genes: AtDm6_2956

6. Citrate synthase, EC 2.3.3.1
   Acetyl-CoA + H2O + Oxaloacetate => Citrate + CoA + H+  (cytoplasm)
   Genes: AtDm6_2856

7. Aconitase (half-reaction A, Citrate hydro-lyase), EC 4.2.1.3
   Citrate <=> cis-Aconitate + H2O  (cytoplasm)
   Genes: AtDm6_1866 and AtDm6_2011

8. Aconitase (half-reaction B, Isocitrate hydro-lyase), EC 4.2.1.3
   cis-Aconitate + H2O <=> Isocitrate  (cytoplasm)
   Genes: AtDm6_1866 and AtDm6_2011

9. Isocitrate dehydrogenase (NAD), EC 1.1.1.41
   Isocitrate + NAD+ <=> 2-Oxoglutarate + CO2 + NADH  (cytoplasm)
   Genes: AtDm6_2817

10. Isocitrate dehydrogenase (NADP), EC 1.1.1.42
   Isocitrate + NADP+ <=> 2-Oxoglutarate + CO2 + NADPH  (cytoplasm)
   Genes: AtDm6_0664

11. 2-Oxogluterate dehydrogenase, EC 1.2.4.2, 2.3.1.61, 1.8.1.4
   2-Oxoglutarate + CoA + NAD+ => CO2 + NADH + Succinyl-CoA  (cytoplasm)
   Genes: AtDm6_1391 and AtDm6_1389 and AtDm6_1390

12. Malate dehydrogenase (ubiquinone 8 as acceptor), EC 1.1.5.4
   L-Malate + Ubiquinone-8 => Oxaloacetate + Ubiquinol-8  (cytoplasm)
   Genes: AtDm6_2956

Genes: AtDm6_1866, AtDm6_2011, AtDm6_2817, AtDm6_0664, AtDm6_1391, AtDm6_1389, AtDm6_1390, AtDm6_1848, AtDm6_3433, AtDm6_1146, AtDm6_1147, AtDm6_1145, AtDm6_1144, AtDm6_2856, AtDm6_2956

Subsystem: Citric acid cycle